Pathway analysis related to A
Integrating transcriptomics and metabolomics to characterise the response of Astragalus membranaceus Bge. var. mongolicus (Bge.) to progressive drought stress. Xin Jia, et al. BMC Genomics. 2016;17:188. PMC4779257, F8

Pathway analysis related to A. mongolicus under progressive drought stress. The proposed metabolic pathways were based on literature and a web-based database of metabolic pathways. (A: control; B: water stress for 6 days; C: water stress for 10 days; D: water stress for 14 days). Metabolites, which were written in bold, were detected in this study. Metabolites in italic were not detected. Some metabolites have been omitted from this graph, because they were unaffected by drought stress. The small icons represent the genes, while the big icons represent the metabolites. Green indicates the down-regulated expression, while red indicates the up-regulated expression
